References for The heme transporter, heme-responsive gene protein (HRG) Family (TC 2.A.110)
============================================================

Huynh, C., X. Yuan, D.C. Miguel, R.L. Renberg, O. Protchenko, C.C. Philpott, I. Hamza, and N.W. Andrews. (2012). Heme uptake by Leishmania amazonensis is mediated by the transmembrane protein LHR1. PLoS Pathog 8: e1002795.
Miguel DC., Flannery AR., Mittra B. and Andrews NW. (2013). Heme uptake mediated by LHR1 is essential for Leishmania amazonensis virulence. Infect Immun. 81(10):3620-6.
Rajagopal, A., A.U. Rao, J. Amigo, M. Tian, S.K. Upadhyay, C. Hall, S. Uhm, M.K. Mathew, M.D. Fleming, B.H. Paw, M. Krause, and I. Hamza. (2008). Haem homeostasis is regulated by the conserved and concerted functions of HRG-1 proteins. Nature 453: 1127-1131.
Renberg, R.L., X. Yuan, T.K. Samuel, D.C. Miguel, I. Hamza, N.W. Andrews, and A.R. Flannery. (2015). The Heme Transport Capacity of LHR1 Determines the Extent of Virulence in Leishmania amazonensis. PLoS Negl Trop Dis 9: e0003804.
White, C., X. Yuan, P.J. Schmidt, E. Bresciani, T.K. Samuel, D. Campagna, C. Hall, K. Bishop, M.L. Calicchio, A. Lapierre, D.M. Ward, P. Liu, M.D. Fleming, and I. Hamza. (2013). HRG1 is essential for heme transport from the phagolysosome of macrophages during erythrophagocytosis. Cell Metab 17: 261-270.
Yuan, X., O. Protchenko, C.C. Philpott, and I. Hamza. (2012). Topologically conserved residues direct heme transport in HRG-1-related proteins. J. Biol. Chem. 287: 4914-4924.